A human signalling or metabolic network element (an asterisk marks a variant)

Definition:
NADH -- CxI -> Q

Steps:
Step 1: NADH is converted or moved to Q (Ubiquinone) by CxI (MT-ND1+MT-ND2+MT-ND3+MT-ND4+MT-ND5+MT-ND6+NDUFS1+NDUFS2+NDUFS3+NDUFS4+NDUFS5+NDUFS6+NDUFS7+NDUFS8+NDUFV1+NDUFV2+NDUFV3+NDUFA1+NDUFA2+NDUFA3+COXFA4+NDUFA5+NDUFA6+NDUFA7+NDUFA8+NDUFA9+NDUFA10+NDUFAB1+NDUFA11+NDUFA12+NDUFA13+NDUFB1+NDUFB2+NDUFB3+NDUFB4+NDUFB5+NDUFB6+NDUFB7+NDUFB8+NDUFB9+NDUFB10+NDUFB11+NDUFC1+NDUFC2).

Metabolites:
- NADH (C00004)
- Ubiquinone (C00399)

Genes:
- ND1; NADH dehydrogenase, subunit 1 (complex I) (GeneID 4535)
- ND2; MTND2 (GeneID 4536)
- ND3; NADH dehydrogenase, subunit 3 (complex I) (GeneID 4537)
- ND4; NADH dehydrogenase, subunit 4 (complex I) (GeneID 4538)
- ND5; NADH dehydrogenase, subunit 5 (complex I) (GeneID 4540)
- ND6; NADH dehydrogenase, subunit 6 (complex I) (GeneID 4541)
- NDUFS1; NADH:ubiquinone oxidoreductase core subunit S1 (GeneID 4719)
- NDUFS2; NADH:ubiquinone oxidoreductase core subunit S2 (GeneID 4720)
- NDUFS3; NADH:ubiquinone oxidoreductase core subunit S3 (GeneID 4722)
- NDUFS4; NADH:ubiquinone oxidoreductase subunit S4 (GeneID 4724)
- NDUFS5; NADH:ubiquinone oxidoreductase subunit S5 (GeneID 4725)
- NDUFS6; NADH:ubiquinone oxidoreductase subunit S6 (GeneID 4726)
- NDUFS7; NADH:ubiquinone oxidoreductase core subunit S7 (GeneID 374291)
- NDUFS8; NADH:ubiquinone oxidoreductase core subunit S8 (GeneID 4728)
- NDUFV1; NADH:ubiquinone oxidoreductase core subunit V1 (GeneID 4723)
- NDUFV2; NADH:ubiquinone oxidoreductase core subunit V2 (GeneID 4729)
- NDUFV3; NADH:ubiquinone oxidoreductase subunit V3 (GeneID 4731)
- NDUFA1; NADH:ubiquinone oxidoreductase subunit A1 (GeneID 4694)
- NDUFA2; NADH:ubiquinone oxidoreductase subunit A2 (GeneID 4695)
- NDUFA3; NADH:ubiquinone oxidoreductase subunit A3 (GeneID 4696)
- NDUFA4; NDUFA4 mitochondrial complex associated (GeneID 4697)
- NDUFA5; NADH:ubiquinone oxidoreductase subunit A5 (GeneID 4698)
- NDUFA6; NADH:ubiquinone oxidoreductase subunit A6 (GeneID 4700)
- NDUFA7; NADH:ubiquinone oxidoreductase subunit A7 (GeneID 4701)
- NDUFA8; NADH:ubiquinone oxidoreductase subunit A8 (GeneID 4702)
- NDUFA9; NADH:ubiquinone oxidoreductase subunit A9 (GeneID 4704)
- NDUFA10; NADH:ubiquinone oxidoreductase subunit A10 (GeneID 4705)
- NDUFAB1; NADH:ubiquinone oxidoreductase subunit AB1 (GeneID 4706)
- NDUFA11; NADH:ubiquinone oxidoreductase subunit A11 (GeneID 126328)
- NDUFA12; NADH:ubiquinone oxidoreductase subunit A12 (GeneID 55967)
- NDUFA13; NADH:ubiquinone oxidoreductase subunit A13 (GeneID 51079)
- NDUFB1; NADH:ubiquinone oxidoreductase subunit B1 (GeneID 4707)
- NDUFB2; NADH:ubiquinone oxidoreductase subunit B2 (GeneID 4708)
- NDUFB3; NADH:ubiquinone oxidoreductase subunit B3 (GeneID 4709)
- NDUFB4; NADH:ubiquinone oxidoreductase subunit B4 (GeneID 4710)
- NDUFB5; NADH:ubiquinone oxidoreductase subunit B5 (GeneID 4711)
- NDUFB6; NADH:ubiquinone oxidoreductase subunit B6 (GeneID 4712)
- NDUFB7; NADH:ubiquinone oxidoreductase subunit B7 (GeneID 4713)
- NDUFB8; NADH:ubiquinone oxidoreductase subunit B8 (GeneID 4714)
- NDUFB9; NADH:ubiquinone oxidoreductase subunit B9 (GeneID 4715)
- NDUFB10; NADH:ubiquinone oxidoreductase subunit B10 (GeneID 4716)
- NDUFB11; NADH:ubiquinone oxidoreductase subunit B11 (GeneID 54539)
- NDUFC1; NADH:ubiquinone oxidoreductase subunit C1 (GeneID 4717)
- NDUFC2; NADH:ubiquinone oxidoreductase subunit C2 (GeneID 4718)

The network described above: Electron transfer in Complex I
KEGG network element N00995, Homo sapiens
Type: Reference

Network maps:
- Alzheimer disease (nt06460)
- Parkinson disease (nt06463)
- Amyotrophic lateral sclerosis (nt06464)
- Pathways of neurodegeneration (nt06466)

Pathways:
- Oxidative phosphorylation (hsa00190)

References:
- Golpich M et al. Mitochondrial Dysfunction and Biogenesis in Neurodegenerative diseases: Pathogenesis and Treatment. CNS Neurosci Ther 23:5-22 (2017) doi:10.1111/cns.12655
- Lemarie A and Grimm S. Mitochondrial respiratory chain complexes: apoptosis sensors mutated in cancer? Oncogene 30:3985-4003 (2011) doi:10.1038/onc.2011.167
